MNXR178976: TRANS-RXNAVI-26732.ce.brachyexp.CPD-9055_CPD-9055

Reaction: L-sorbosone 1,4-lactone [side 1] + H(+) [side 1] + ADP [side 1] + phosphate [side 1] = L-sorbosone 1,4-lactone [side 2] + ATP [side 1] + H2O [side 1]
Mass and charge balanced. Transport between compartments.

The same reaction in each source database:
- ModelSEED rxn29756 (TRANS-RXNAVI-26732.ce.brachyexp.CPD-9055_CPD-9055): H2O [inside] + ATP [inside] + L-sorbosone 1,4-lactone [outside] = ADP [inside] + Phosphate [inside] + H+ [inside] + L-sorbosone 1,4-lactone [inside]
